Refsum Disease
Source: PathBank, through Pathway Commons. Organism: Homo sapiens.
Pathway Commons derived these pairs by rule from the database's reactions. Any PMIDs belong to those reactions, and may not test the pair.

Network:
- Each of ABCD1, ABCD2 catalyses a step that precedes the step catalysed by PHYH.
- ACSL1 catalyses a step that precedes the step catalysed by ABCD1 [PMID 1531127, 15292367, 17039367, 18854420]; ABCD2 [PMID 15292367, 17039367, 18854420].
- HACL1 catalyses a step that precedes the step catalysed by ALDH3A2 [PMID 9133646, 9166898, 9662422, 10468558, 11306053, 11341778 and 6 more].
- PHYH catalyses a step that precedes the step catalysed by HACL1 [PMID 8144536, 8954107, 9166898, 9326940, 10468558, 10767344 and 6 more].
- SLC27A2 catalyses a step that precedes the step catalysed by ABCD1, ABCD2 [PMID 16357361, 16868315, 17495600, 17901542, 18854420].
- Each of Coenzyme A, ATP is consumed under control of ACSL1, SLC27A2.
- 2-hydroxyphytanoyl-CoA is consumed under control of HACL1 [PMID 9166898, 10468558].
- phytanoyl-CoA is consumed under control of PHYH [PMID 9565335, 11555634, 16186124].
- phytanic acid is consumed under control of ACSL1; SLC27A2 [PMID 10198260].
- 2-oxoglutaric acid is consumed under control of PHYH.
- pristanal is consumed under control of ALDH3A2 [PMID 8528251, 9133646, 11306053, 11341778, 11591435, 17510064 and 1 more].
- Each of Coenzyme A, ATP is used to produce ADP, diphosphate(4-), phytanoyl-CoA.
- 2-hydroxyphytanoyl-CoA is used to produce formyl-CoA, pristanal [PMID 9166898, 10468558].
- phytanoyl-CoA is used to produce 2-hydroxyphytanoyl-CoA [PMID 11555634, 16186124]; succinic acid.
- phytanic acid is used to produce phytanoyl-CoA [PMID 10198260]; ADP, diphosphate(4-).
- 2-oxoglutaric acid is used to produce 2-hydroxyphytanoyl-CoA, succinic acid.
- pristanal is used to produce pristanic acid [PMID 8528251, 11591435].
- ACSL1 controls production of ADP, diphosphate(4-), phytanoyl-CoA.
- ALDH3A2 controls production of pristanic acid [PMID 8144536, 8528251, 11356164, 11591435].
- HACL1 controls production of formyl-CoA, pristanal [PMID 9166898, 10468558].
- PHYH controls production of 2-hydroxyphytanoyl-CoA [PMID 11555634, 16186124]; succinic acid.
- SLC27A2 controls production of phytanoyl-CoA [PMID 10198260]; ADP, diphosphate(4-).
- Coenzyme A reacts with ATP, phytanic acid.
- ATP reacts with phytanic acid.
- phytanoyl-CoA reacts with 2-oxoglutaric acid.
- Each of ABCD1, ABCD2 controls transport of the chemical phytanoyl-CoA.
- Found in complexes with one another: ABCD1, ABCD2.

Genes (7): ABCD1, ABCD2, ACSL1, ALDH3A2, HACL1, PHYH, SLC27A2
Small molecules (12): 2-hydroxyphytanoyl-CoA; 2-oxoglutaric acid; ADP; ATP; Coenzyme A; diphosphate(4-); formyl-CoA; phytanic acid; phytanoyl-CoA; pristanal; pristanic acid; succinic acid